(1S)-1-phenylethanamine (cpd34388) in ModelSEED biochemistry

formula C8H12N, charge 1, mass 122.189; SMILES C[C@H]([NH3+])c1ccccc1; InChIKey RQEUFEKYXDPUSK-ZETCQYMHSA-O

Synonyms: (S)-1-phenylethylamine; (S)-alpha-methylbenzylamine

MetaCyc CPD-14698; ChEBI 141108

Formed in:
- H2O + (S)-N-acetyl-1-phenylethylamine <=> Acetate + (1S)-1-phenylethanamine (rxn54174)
Consumed in:
- Pyruvate + (1S)-1-phenylethanamine <=> L-Alanine + Acetophenone (rxn55647)